Pathway figure: Contribution of miRNAs in the Pathogenesis of Breast Cancer
Paper: Contribution of miRNAs in the Pathogenesis of Breast Cancer. Soudeh Ghafouri-Fard, et al. Front Oncol. 2021;11:768949. PMC8602198, F2
Text mining of the figure suggests these Homo sapiens genes: ATG13, UVRAG, MTOR, HMGB1, BCL2, MIR567, ATG12, ATG5, ATG7, ATG10, ATG3, SQSTM1, MIR92B, SAG, SNAP29, STX17
Text mining of the figure suggests these Mus musculus genes: Atg13, Uvrag, Mtor, Hmgb1, Bcl2, Atg12, Atg5, Atg7, Atg10, Atg3, Sqstm1, Mir92b, Sag, Snap29, Stx17

Caption: A schematic representation of the role of several miRNAs in regulating the autophagy cascade in human breast cancer. The autophagy pathway is comprised of multiple sequential steps containing sequestration, transport to lysosomes, and degradation. The expression of Atgs could be triggered via AKT, MAKP-ERK, P53, and AMPK pathways. Autophagy is a fundamental substantial biological cascade by removing damaged organelles, but dysregulation of autophagy could contribute to several diseases, including cancers. Accumulating evidence has illustrated that various miRNAs could have a remarkable part in modulating the apoptosis cascade in breast tumors. All the information regarding the role of these miRNAs contributing to the regulation of breast cancer can be seen in .
